Antineoplastic effects of CPPTL via the ROS/JNK pathway in acute myeloid leukemia
Antineoplastic effects of CPPTL via the ROS/JNK pathway in acute myeloid leukemia. Hui-Er Gao, et al. Oncotarget. 2017 Jun 13;8(24):38990-39000. PMC5503589, Figure 5

. Hypothesized model of hierarchical signaling events leading to apoptosis of AML cells after treatment with CPPTL.

Possible Homo sapiens genes, matched automatically to the figure's text: PARP2, MAPK8, MAPK9, BCL2, TNKS2, PARP12, MAPK10, PARP4, PARP3, TNKS, PARP1, PARP8, PARP9, PARP10, BAX, PARP16, PARP11, TIPARP, APAF1, PARP14, PARP6, PARP15
